Cholecystokinin receptor type A (gene CCKAR, UniProt P32238, HMDBP07570, locus 4p15.1-p15.2); also called CCK-A receptor, CCK-AR, CCK1-R, Cholecystokinin-1 receptor

Organism: Homo sapiens
Location: Cell membrane; Multi-pass membrane protein
General function: Involved in G-protein coupled receptor protein signaling pathway
Specific function: Receptor for cholecystokinin. Mediates pancreatic growth and enzyme secretion, smooth muscle contraction of the gall bladder and stomach. Has a 1000-fold higher affinity for CCK rather than for gastrin. It modulates feeding and dopamine-induced behavior in the central and peripheral nervous system. This receptor mediates its action by association with G proteins that activate a phosphatidylinositol-calcium second messenger system
Domains: 7tm_1 (PF00001), CholecysA-Rec_N (PF09193)

Associated metabolites:
Calcium; Ceruletide (PMID 2087492, 1620654, 8182534, 1356589, 2587420, 3440035); Cholecystokinin

Gene Ontology:
Component: cell part; membrane part; intrinsic to membrane; integral to membrane
Function: cholecystokinin receptor activity; neuropeptide receptor activity; peptide receptor activity, g-protein coupled; peptide receptor activity; receptor activity; signal transducer activity; molecular transducer activity
Process: cell surface receptor linked signaling pathway; g-protein coupled receptor protein signaling pathway; signaling pathway; signaling

References:
PMID 14702039, PMID 15489334, PMID 8503909, PMID 8343165, PMID 7557108, PMID 10682840, PMID 10555959, PMID 11300760